A KEGG ortholog group

Pathways
- Osteoclast differentiation (map04380)

Name of this ortholog: transmembrane protein 64
KEGG ortholog K26770
Symbol: TMEM64

Genes in model organisms
- Homo sapiens (human): TMEM64
- Mus musculus (house mouse): Tmem64
- Drosophila melanogaster (fruit fly): CG11367
- Rattus norvegicus (rat): 120098270, Tmem64
- Danio rerio (zebrafish): tmem64

Cross-references
- TC: 9.B.27.5.1

References
- Kim H et al. Tmem64 modulates calcium signaling during RANKL-mediated osteoclast differentiation. Cell Metab 17:249-60 (2013) PMID:23395171
